NEDD8: innate immunity interactions
Curated in InnateDB. Organism: Homo sapiens.

COPS2 interacts with NEDD8 (physical association). affinity chromatography technology, PMID 21145461; affinity chromatography technology, PMID 16503656; anti tag coimmunoprecipitation, epithelial cell, embryonic kidney cell line, PMID 21145461
COPS4 interacts with NEDD8 (physical association). affinity chromatography technology, PMID 21145461; affinity chromatography technology, PMID 16503656; anti tag coimmunoprecipitation, epithelial cell, embryonic kidney cell line, PMID 21145461
COPS7A interacts with NEDD8 (physical association). affinity chromatography technology, PMID 21145461; affinity chromatography technology, PMID 16503656; anti tag coimmunoprecipitation, epithelial cell, embryonic kidney cell line, PMID 21145461
COPS8 interacts with NEDD8 (physical association). affinity chromatography technology, PMID 21145461; anti tag coimmunoprecipitation, epithelial cell, embryonic kidney cell line, PMID 21145461
CUL4A interacts with NEDD8 (physical association). affinity chromatography technology, PMID 16964240; affinity chromatography technology, PMID 16620772; affinity chromatography technology, PMID 18274552; affinity chromatography technology, PMID 12481031; affinity chromatography technology, PMID 21145461; affinity chromatography technology, PMID 18247557; affinity chromatography technology, PMID 22474075; affinity chromatography technology, PMID 19295130; affinity chromatography technology, PMID 16503656; anti tag coimmunoprecipitation, epithelial cell, embryonic kidney cell line, PMID 21145461; affinity chromatography technology, PMID 24654937; affinity chromatography technology, PMID 19617556
CUL4B interacts with NEDD8 (physical association). affinity chromatography technology, PMID 16620772; affinity chromatography technology, PMID 21145461; affinity chromatography technology, PMID 16503656; anti tag coimmunoprecipitation, epithelial cell, embryonic kidney cell line, PMID 21145461; affinity chromatography technology, PMID 24654937
Complex of 3 interactors (physical association). anti tag coimmunoprecipitation, kidney cell line, PMID 10713156
Complex of 3 interactors (physical association). anti tag coimmunoprecipitation, kidney cell line, PMID 11850407
Complex of 3 interactors (physical association). coimmunoprecipitation, kidney cell line, PMID 10713156
Complex of 4 interactors (physical association). anti tag coimmunoprecipitation, kidney cell line, PMID 10713156
Complex of 5 interactors (ubiquitination reaction; BTRC as enzyme, SKP1 as enzyme, CUL1 as enzyme, NFKBIA as enzyme target). enzymatic study, kidney cell line, PMID 10713156
DCAF11 interacts with NEDD8 (physical association). affinity chromatography technology, PMID 21145461; affinity chromatography technology, PMID 18247557; anti tag coimmunoprecipitation, epithelial cell, embryonic kidney cell line, PMID 21145461
DDB1 interacts with NEDD8 (physical association). affinity chromatography technology, PMID 16964240; affinity chromatography technology, PMID 18274552; affinity chromatography technology, PMID 21145461; affinity chromatography technology, PMID 16503656; affinity chromatography technology, PMID 18247557; anti tag coimmunoprecipitation, epithelial cell, embryonic kidney cell line, PMID 21145461
FBXL18 interacts with NEDD8 (physical association). affinity chromatography technology, PMID 18247557; anti tag coimmunoprecipitation, epithelial cell, embryonic kidney cell line, PMID 21145461
FBXO42 interacts with NEDD8 (physical association). affinity chromatography technology, PMID 18247557; anti tag coimmunoprecipitation, epithelial cell, embryonic kidney cell line, PMID 21145461
FBXW11 interacts with NEDD8 (physical association). affinity chromatography technology, PMID 21145461; anti tag coimmunoprecipitation, epithelial cell, embryonic kidney cell line, PMID 21145461
KBTBD6 interacts with NEDD8 (physical association). affinity chromatography technology, PMID 21145461; affinity chromatography technology, PMID 18247557; anti tag coimmunoprecipitation, epithelial cell, embryonic kidney cell line, PMID 21145461
NAE1 interacts with NEDD8 (physical association). affinity chromatography technology, PMID 16620772; affinity chromatography technology, PMID 18274552; affinity chromatography technology, PMID 21145461; affinity chromatography technology, PMID 16503656; anti tag coimmunoprecipitation, epithelial cell, embryonic kidney cell line, PMID 21145461; affinity chromatography technology, PMID 24654937
NEDD8 interacts with AMBRA1 (physical association). anti tag coimmunoprecipitation, epithelial cell, embryonic kidney cell line, PMID 21145461
NEDD8 interacts with COPS3 (physical association). affinity chromatography technology, PMID 21145461; affinity chromatography technology, PMID 16503656; anti tag coimmunoprecipitation, epithelial cell, embryonic kidney cell line, PMID 21145461
NEDD8 interacts with COPS5 (physical association). affinity chromatography technology, PMID 19615732; affinity chromatography technology, PMID 21145461; affinity chromatography technology, PMID 16503656; anti tag coimmunoprecipitation, epithelial cell, embryonic kidney cell line, PMID 21145461; affinity chromatography technology, PMID 24654937
NEDD8 interacts with COPS6 (physical association). affinity chromatography technology, PMID 19615732; affinity chromatography technology, PMID 21145461; affinity chromatography technology, PMID 16503656; anti tag coimmunoprecipitation, epithelial cell, embryonic kidney cell line, PMID 21145461; affinity chromatography technology, PMID 24654937
NEDD8 interacts with COPS7B (physical association). affinity chromatography technology, PMID 21145461; anti tag coimmunoprecipitation, epithelial cell, embryonic kidney cell line, PMID 21145461
NEDD8 interacts with CUL1 (physical association). anti bait coimmunoprecipitation, PMID 17318178; affinity chromatography technology, PMID 16177058; affinity chromatography technology, PMID 16620772; affinity chromatography technology, PMID 18627766; affinity chromatography technology, PMID 21119685; affinity chromatography technology, PMID 17318178; affinity chromatography technology, PMID 18274552; affinity chromatography technology, PMID 11027288; affinity chromatography technology, PMID 21145461; affinity chromatography technology, PMID 12565873; affinity chromatography technology, PMID 17438373; affinity chromatography technology, PMID 17206147; affinity chromatography technology, PMID 18247557; affinity chromatography technology, PMID 10318914; affinity chromatography technology, PMID 22474075; affinity chromatography technology, PMID 16503656; affinity chromatography technology, PMID 22405651; affinity chromatography technology, PMID 23267066; affinity chromatography technology, PMID 19713960; anti tag coimmunoprecipitation, epithelial cell, embryonic kidney cell line, PMID 21145461; anti bait coimmunoprecipitation, PMID 19713960; affinity chromatography technology, PMID 24654937; affinity chromatography technology, PMID 19617556
NEDD8 interacts with CUL2 (physical association). affinity chromatography technology, PMID 16620772; affinity chromatography technology, PMID 17132228; affinity chromatography technology, PMID 10318914; affinity chromatography technology, PMID 21145461; affinity chromatography technology, PMID 18247557; affinity chromatography technology, PMID 10585493; affinity chromatography technology, PMID 16503656; affinity chromatography technology, PMID 23401859; anti tag coimmunoprecipitation, epithelial cell, embryonic kidney cell line, PMID 21145461; affinity chromatography technology, PMID 24654937; affinity chromatography technology, PMID 19617556
NEDD8 interacts with CUL3 (physical association). affinity chromatography technology, PMID 16620772; affinity chromatography technology, PMID 17192413; affinity chromatography technology, PMID 18274552; affinity chromatography technology, PMID 18247557; affinity chromatography technology, PMID 21145461; affinity chromatography technology, PMID 17543862; affinity chromatography technology, PMID 16503656; anti tag coimmunoprecipitation, epithelial cell, embryonic kidney cell line, PMID 21145461; affinity chromatography technology, PMID 24654937; affinity chromatography technology, PMID 19617556; affinity chromatography technology, PMID 25250572
NEDD8 interacts with CUL5 (physical association). affinity chromatography technology, PMID 21119685; affinity chromatography technology, PMID 18274552; affinity chromatography technology, PMID 20847044; affinity chromatography technology, PMID 18247557; affinity chromatography technology, PMID 21145461; affinity chromatography technology, PMID 22405651; anti tag coimmunoprecipitation, epithelial cell, embryonic kidney cell line, PMID 21145461; affinity chromatography technology, PMID 24654937
NEDD8 interacts with DCAF4 (physical association). anti tag coimmunoprecipitation, epithelial cell, embryonic kidney cell line, PMID 21145461
NEDD8 interacts with FBXO30 (physical association). affinity chromatography technology, PMID 18247557; anti tag coimmunoprecipitation, epithelial cell, embryonic kidney cell line, PMID 21145461
NEDD8 interacts with FEM1B (physical association). affinity chromatography technology, PMID 21145461; anti tag coimmunoprecipitation, epithelial cell, embryonic kidney cell line, PMID 21145461
NEDD8 interacts with GPS1 (physical association). affinity chromatography technology, PMID 21145461; anti tag coimmunoprecipitation, epithelial cell, embryonic kidney cell line, PMID 21145461
NEDD8 interacts with KLHDC10 (physical association). affinity chromatography technology, PMID 21145461; anti tag coimmunoprecipitation, epithelial cell, embryonic kidney cell line, PMID 21145461
NEDD8 interacts with KLHL18 (physical association). anti tag coimmunoprecipitation, epithelial cell, embryonic kidney cell line, PMID 21145461
NEDD8 interacts with VPRBP (physical association). affinity chromatography technology, PMID 17609381; affinity chromatography technology, PMID 21145461; anti tag coimmunoprecipitation, epithelial cell, embryonic kidney cell line, PMID 21145461
SKP1 interacts with NEDD8 (physical association). affinity chromatography technology, PMID 21145461; affinity chromatography technology, PMID 16503656; affinity chromatography technology, PMID 18247557; anti tag coimmunoprecipitation, epithelial cell, embryonic kidney cell line, PMID 21145461
SKP2 interacts with NEDD8 (physical association). affinity chromatography technology, PMID 18247557; anti tag coimmunoprecipitation, epithelial cell, embryonic kidney cell line, PMID 21145461
TCEB1 interacts with NEDD8 (physical association). affinity chromatography technology, PMID 21145461; affinity chromatography technology, PMID 16503656; anti tag coimmunoprecipitation, epithelial cell, embryonic kidney cell line, PMID 21145461
TCEB2 interacts with NEDD8 (physical association). affinity chromatography technology, PMID 21145461; affinity chromatography technology, PMID 16503656; affinity chromatography technology, PMID 18247557; anti tag coimmunoprecipitation, epithelial cell, embryonic kidney cell line, PMID 21145461
UBA3 interacts with NEDD8 (physical association). affinity chromatography technology, PMID 16620772; affinity chromatography technology, PMID 21145461; affinity chromatography technology, PMID 16503656; anti tag coimmunoprecipitation, epithelial cell, embryonic kidney cell line, PMID 21145461; affinity chromatography technology, PMID 24654937
ZYG11B interacts with NEDD8 (physical association). affinity chromatography technology, PMID 21145461; anti tag coimmunoprecipitation, epithelial cell, embryonic kidney cell line, PMID 21145461